Organism: Homo sapiens

Regulation collected from pathway and interaction resources:
1. Binding partners, no direction known: NCK1 [DOMINO, SPIKE; PMID 17474147]; PIK3R1 [DOMINO, SPIKE; PMID 17474147]

Intercellular roles and location: intracellular

Target: TGDS
Identifier: O95455
Protein name: UDP-D-glucose 4,6-dehydratase